EC 2.4.1.83: dolichyl-phosphate beta-D-mannosyltransferase (BRENDA) (part 3 of 3)
Reaction: GDP-alpha-D-mannose + dolichyl phosphate = GDP + dolichyl beta-D-mannosyl phosphate

Protein in Schistosoma mansoni: studied in [Tempone 2002]
Substrates and products in Schistosoma mansoni: GDPmannose + dolichyl phosphate -> GDP + dolichyl D-mannosyl phosphate [Tempone 2002]
Source tissue in Schistosoma mansoni: larva (higher level of expression in mature female worms, as compared to immature and male worms) [Tempone 2002]
Cloning in Schistosoma mansoni: the cDNA is amplified in mature males and females [Tempone 2002]

Protein in Trypanosoma brucei brucei: studied in [Mazhari-Tabrizi 1996]
Substrates and products in Trypanosoma brucei brucei: GDPmannose + dolichyl phosphate -> GDP + dolichyl D-mannosyl phosphate [Mazhari-Tabrizi 1996]
Cloning in Trypanosoma brucei brucei: functionally expressed in yeast strain DPM 1-6 and Escherichia coli [Mazhari-Tabrizi 1996]

Protein in Pyrococcus furiosus ATCC 43587 / Pyrococcus furiosus JCM 8422 / Pyrococcus furiosus Vc1: PF0058 (Q8U4M3) [Gandini 2017]
Natural substrates and products in Pyrococcus furiosus ATCC 43587 / Pyrococcus furiosus JCM 8422 / Pyrococcus furiosus Vc1: GDP-alpha-D-mannose + dolichyl phosphate -> GDP + dolichyl beta-D-mannosyl phosphate [Gandini 2017]
Substrates and products in Pyrococcus furiosus ATCC 43587 / Pyrococcus furiosus JCM 8422 / Pyrococcus furiosus Vc1: GDP-alpha-D-mannose + dolichyl phosphate -> GDP + dolichyl beta-D-mannosyl phosphate (GDP-alpha-D-mannose binding structure analysis, overview) [Gandini 2017]

Protein in Nakazawaea holstii: studied in [Bretthauer 1973]
Substrates and products in Nakazawaea holstii: GDPmannose + dolichyl phosphate -> GDP + dolichyl D-mannosyl phosphate [Bretthauer 1973]

Protein in Trichoderma reesei QM 9414: QM 9414 [Kruszewska 1991]
Substrates and products in Trichoderma reesei QM 9414: GDPmannose + dolichyl phosphate -> GDP + dolichyl D-mannosyl phosphate [Kruszewska 1991]

Protein in Sporothrix schenckii: studied in [Flores-Carreon 2005]
Substrates and products in Sporothrix schenckii: GDP-mannose + dolichyl phosphate -> GDP + dolichyl D-mannosyl phosphate [Flores-Carreon 2005]

Protein in Haloferax volcanii WR536 (H53): studied in [Calo 2011]

References:
[Bretthauer 1973] Bretthauer, R.K.; Wu, S.; Irwin, W.E. Enzymatic transfer of mannose from guanosine diphosphate mannose to dolichol phosphate in yeast (Hansenula holstii). A possible step in mannan synthesis (1973), Biochim. Biophys. Acta, 304, 736-747.
[Kruszewska 1991] Kruszewska, J.; Palamarczyk, G.; Kubicek, C.P. Mannosyl-phospho-dolichol synthase from Trichoderma reesei is activated by protein kinase dependent phosphorylation in vitro (1991), FEMS Microbiol. Lett., 80, 81-86.
[Tempone 2002] Tempone, A.J.; Furtado, D.R.; Gimba, E.R.T.; Oliveira, F.M.B.; Rumjanek, F.D. Dolichol phosphate mannose synthase is differentially expressed in male and female worms of Schistosoma mansoni (2002), Comp. Biochem. Physiol. B, 131B, 465-474.
[Mazhari-Tabrizi 1996] Mazhari-Tabrizi, R.; Eckert, V.; Blank, M.; Mueller, R.; Mumberg, D.; Funk, M.; Schwarz, R.T. Cloning and functional expression of glycosyltransferases from parasitic protozoans by heterologous complementation in yeast: the dolichol phosphate mannose synthase from Trypanosoma brucei brucei (1996), Biochem. J., 316, 853-858.
[Flores-Carreon 2005] Flores-Carreon, A.; Lopez-Romero, E. Biosynthesis of glycoproteins in the human pathogenic fungus Sporothrix schenckii: synthesis of dolichol phosphate mannose and mannoproteins by membrane-bound and solubilized mannosyl transferases (2005), Antonie van Leeuwenhoek, 88, 221-230.
[Calo 2011] Calo, D.; Guan, Z.; Eichler, J. Glyco-engineering in Archaea: differential N-glycosylation of the S-layer glycoprotein in a transformed Haloferax volcanii strain (2011), Microb. Biotechnol., 4, 461-470.
[Gandini 2017] Gandini, R.; Reichenbach, T.; Tan, T.; Divne, C. Structural basis for dolichylphosphate mannose biosynthesis (2017), Nat. Commun., 8, 120 .